A human disease entry

Genes
SIL1 (SIL1 nucleotide exchange factor)

Pathways
Protein processing in endoplasmic reticulum (hsa04141)

This disease is Marinesco-Sjogren syndrome.
KEGG disease H01284
Category: Nervous system disease

Marinesco-Sjogren syndrome is an autosomal recessive multisystem disorder which is characterized by cerebellar ataxia, progressive myopathy and cataracts. Mutations in the endoplasmic reticulum associated co-chaperone SIL1/BAP were identified to be the major cause of this syndrome.

Classification
Human diseases in ICD-11 classification > 08 Diseases of the nervous system > Diseases of neuromuscular junction or muscle > Primary disorders of muscles > 8C70  Muscular dystrophy

Cross-references
ICD-11: 8C70.6
MeSH: D013132
OMIM: 248800

References
Howes J et al. C-terminal mutations destabilize SIL1/BAP and can cause Marinesco-Sjogren syndrome. J Biol Chem 287:8552-60 (2012) doi:10.1074/jbc.M111.333286
Anttonen AK et al. The gene disrupted in Marinesco-Sjogren syndrome encodes SIL1, an HSPA5 cochaperone. Nat Genet 37:1309-11 (2005) doi:10.1038/ng1677
Senderek J et al. Mutations in SIL1 cause Marinesco-Sjogren syndrome, a cerebellar ataxia with cataract and myopathy. Nat Genet 37:1312-4 (2005) doi:10.1038/ng1678
